ZDB-PUB-171229-4
Organism: Danio rerio
Type: Gene Ontology causal activity model
Gene products: wwtr1, yap1

Activities:
1. activity of yap1 [genetic interaction: PMID 29283341]
   part of: regulation of gene expression [PMID 29283341]

2. activity of wwtr1 [genetic interaction: PMID 29283341]
   part of: regulation of gene expression [PMID 29283341]

3. regulation of gene expression
   occurs in: epidermis [PMID 29283341]
   is causally upstream of step 4 (cell adhesion) [genetic interaction: PMID 29283341]

4. cell adhesion
   occurs in: epidermis [PMID 29283341]
   part of: epidermis morphogenesis [PMID 29283341]

5. regulation of gene expression
   occurs in: notochord [PMID 29283341]
   is causally upstream of step 6 (cell adhesion) [genetic interaction: PMID 29283341]

6. cell adhesion
   occurs in: notochord [PMID 29283341]
   part of: epidermis morphogenesis [PMID 29283341]

7. regulation of gene expression
   occurs in: epidermis [PMID 29283341]
   is causally upstream of step 8 (fibronectin fibril organization) [mutant phenotype: PMID 29283341]

8. fibronectin fibril organization
   occurs in: epidermis [PMID 29283341]
   part of: epidermis morphogenesis [PMID 29283341]

9. regulation of gene expression
   occurs in: notochord [PMID 29283341]
   is causally upstream of step 10 (fibronectin fibril organization) [genetic interaction: PMID 29283341]

10. fibronectin fibril organization
   occurs in: notochord [PMID 29283341]
   part of: epidermis morphogenesis [PMID 29283341]

11. activity of wwtr1 [genetic interaction: PMID 29283341]
   part of: regulation of gene expression [PMID 29283341]

12. activity of yap1 [genetic interaction: PMID 29283341]
   part of: regulation of gene expression [PMID 29283341]

13. activity of wwtr1 [mutant phenotype: PMID 29283341]
   part of: regulation of gene expression [PMID 29283341]

14. activity of yap1 [mutant phenotype: PMID 29283341]
   part of: regulation of gene expression [PMID 29283341]

15. activity of wwtr1 [genetic interaction: PMID 29283341]
   part of: regulation of gene expression [PMID 29283341]

16. activity of yap1 [genetic interaction: PMID 29283341]
   part of: regulation of gene expression [PMID 29283341]

17. regulation of gene expression
   occurs in: epidermis [PMID 29283341]
   is causally upstream of step 18 (cell adhesion) [genetic interaction: PMID 29283341]

18. cell adhesion
   occurs in: epidermis [PMID 29283341]
   part of: epidermis morphogenesis [PMID 29283341]

19. regulation of gene expression
   occurs in: epidermis [PMID 29283341]
   is causally upstream of step 20 (fibronectin fibril organization) [mutant phenotype: PMID 29283341]

20. fibronectin fibril organization
   occurs in: epidermis [PMID 29283341]
   part of: epidermis morphogenesis [PMID 29283341]

21. regulation of gene expression
   occurs in: notochord [PMID 29283341]
   is causally upstream of step 22 (fibronectin fibril organization) [genetic interaction: PMID 29283341]

22. fibronectin fibril organization
   occurs in: notochord [PMID 29283341]
   part of: epidermis morphogenesis [PMID 29283341]

23. regulation of gene expression
   occurs in: notochord [PMID 29283341]
   is causally upstream of step 24 (cell adhesion) [genetic interaction: PMID 29283341]

24. cell adhesion
   occurs in: notochord [PMID 29283341]
   part of: epidermis morphogenesis [PMID 29283341]
Other statements:
- cell adhesion
- epidermis
- epidermis morphogenesis
- fibronectin fibril organization
- molecular_function
- notochord
- regulation of gene expression
- wwtr1
- yap1